A biochemical reaction

[Equation]
Tetrahydrocorticosterone + NAD+ <=> 11beta,21-Dihydroxy-5beta-pregnane-3,20-dione + NADH + H+

[Compounds]
  NAD+ (C00003, C21H28N7O14P2)
  NADH (C00004, C21H29N7O14P2)
  H+ (C00080, H)
  11beta,21-Dihydroxy-5beta-pregnane-3,20-dione (C05475, C21H32O4)
  Tetrahydrocorticosterone (C05476, C21H34O4)

[Substrate-product pairs]
  NAD+ / NADH (RC00001)
  11beta,21-Dihydroxy-5beta-pregnane-3,20-dione / Tetrahydrocorticosterone (RC00144)

[Pathways]
  Steroid hormone biosynthesis (map00140)

This reaction is tetrahydrocorticosterone:NAD+ oxidoreductase (B-specific).
KEGG reaction R04837

[Enzymes]
  3alpha-hydroxysteroid 3-dehydrogenase (Si-specific) (EC 1.1.1.50)

[Orthologs]
  3alpha-hydroxysteroid 3-dehydrogenase / chlordecone reductase (AKR1C4, K00037): human AKR1C4
